Relations of Homo sapiens LINC02210 in Comparative Toxicogenomics Database, through Pathway Commons
This database curates links between chemicals and genes. Its gene-to-gene pairs are inferred by rule, often only because both genes are linked to the same chemical, so the cited papers may not show a direct effect.

LINC02210 has its expression controlled by NOG [PMID 27188386].
LINC02210 is affected by (-)-epigallocatechin 3-gallate [PMID 22079256]; 17beta-estradiol [PMID 31614463]; acrylamide [PMID 32763439]; aristolochic acid A [PMID 33212167]; atrazine [PMID 22378314]; benzo[a]pyrene [PMID 27901495]; chromium(6+) [PMID 30690063]; dorsomorphin [PMID 27188386]; doxorubicin [PMID 29803840]; leflunomide [PMID 28988120]; nickel atom [PMID 24768652, 25583101]; phenylmercury acetate [PMID 26272509, 27188386]; potassium chromate [PMID 22079256]; propanal [PMID 26079696]; trichostatin A [PMID 26272509, 27188386]; valproic acid [PMID 23179753, 24383497, 26272509, 27188386, 28001369].